Organism: Psychrobacter sp. (strain PRwf-1)

Member: Formate--tetrahydrofolate ligase, gene fhs (PsycPRwf_2355), UniProt A5WI04, EC 6.3.4.3
  (6S)-5,6,7,8-tetrahydrofolate + formate + ATP = (6R)-10-formyltetrahydrofolate + ADP + phosphate [RHEA:20221]
  Evidence for the pathway: by sequence model
Member: Bifunctional protein FolD, gene folD (PsycPRwf_1815), UniProt A5WGG4, EC 1.5.1.5, 3.5.4.9
  (6R)-5,10-methylene-5,6,7,8-tetrahydrofolate + NADP(+) = (6R)-5,10-methenyltetrahydrofolate + NADPH [RHEA:22812]
  (6R)-5,10-methenyltetrahydrofolate + H2O = (6R)-10-formyltetrahydrofolate + H(+) [RHEA:23700]
  Function: Catalyzes the oxidation of 5,10-methylenetetrahydrofolate to 5,10-methenyltetrahydrofolate and then the hydrolysis of 5,10-methenyltetrahydrofolate to 10-formyltetrahydrofolate.
  Evidence for the pathway: by sequence model
Member: Serine hydroxymethyltransferase, gene glyA (PsycPRwf_2083), UniProt A5WH82, EC 2.1.2.1
  (6R)-5,10-methylene-5,6,7,8-tetrahydrofolate + glycine + H2O = (6S)-5,6,7,8-tetrahydrofolate + L-serine [RHEA:15481]
  Cofactors: pyridoxal 5'-phosphate
  Location: Cytoplasm
  Evidence for the pathway: by sequence model

Pathway: tetrahydrofolate interconversion (one-carbon metabolism) in Psychrobacter sp. (strain PRwf-1).
